#; phoB-ydhF

Organism: Bacillus subtilis 168
Source: DBTBS 4.1

Genes; Synonyms; Direction; Genome position; function, COG ID and conserved groups, where given
phoB; phoAIII; -; 620097..621485; COG1785P; phoB-STA x1451-BAC
ydhF; -; 619321..620031
Operon evidence: Northern blotting (2.2 kb transcript)
Reference: Antelmann H, et al. (2000)
Comments:
Binding factor
Regulation; Location; Absolute position; Binding seq.(cis-element); Experimental evidence
PhoP; Positive (SigA promoter); Negative (SigE promoter); -65:-7 (SigA); +18:+76 (SigE); 621529..621587; TCTTGTAAATCCAATCTTTAAAATCGATTAATACTAGCTTAACAGTTTAAAAATATAAT
Liu W, et al. (1997): GS FT Abdel-Fattah WR, et al. (2005): RG; in-vitro transcription assay; FT Allenby NE, et al. (2005): DB AR
PhoP; Negative (SigE promoter); -35:+14; 621591..621639; CTAAAACTTCTCATAAAAGAATAACCATTATTTAAGGGTGCCAGTTCAT
Abdel-Fattah WR, et al. (2005): RG; in-vitro transcription assay; FT
SigA; Promoter; -45:+4; 621519..621567; AAATCGATTAATACTAGCTTAACAGTTTAAAAATATAATTGGGTTGTCA
Chesnut RS, et al. (1991): PE DP Abdel-Fattah WR, et al. (2005): RG Allenby NE, et al. (2005): DB AR
SigE; Promoter; -35:+14; 621591..621639; CTAAAACTTCTCATAAAAGAATAACCATTATTTAAGGGTGCCAGTTCAT
Chesnut RS, et al. (1991): PE DP Abdel-Fattah WR, et al. (2005): RG; in-vitro transcription assay
Terminator sequence; Absolute position; Position from stop codon; Free energy [kcal/mol]
Downstream of
ATCAAGAACTCCCGTACAAGGTACGGGAGTTCTTTTTCTTATTTGTT >>>>>>>>>>>> <<<<<<<<<<<<
ydhF
